sodium arsenite (part 3 of 3)
Caenorhabditis elegans, Comparative Toxicogenomics Database, MeSH C017947

- [sodium arsenite results in increased abundance of arsenite] which results in increased expression of RPL-29 mRNA (PMID 23534459)
- [sodium arsenite results in increased abundance of arsenite] which results in increased expression of RPL-36A mRNA (PMID 23534459)
- [sodium arsenite results in increased abundance of arsenite] which results in increased expression of RPL-37A mRNA (PMID 23534459)
- [sodium arsenite results in increased abundance of arsenite] which results in increased expression of RPL-38 mRNA (PMID 23534459)
- [sodium arsenite results in increased abundance of arsenite] which results in increased expression of RPL-39 mRNA (PMID 23534459)
- [sodium arsenite results in increased abundance of arsenite] which results in increased expression of RPS-21 mRNA (PMID 23534459)
- [sodium arsenite results in increased abundance of arsenite] which results in increased expression of RPS-27 mRNA (PMID 23534459)
- [sodium arsenite results in increased abundance of arsenite] which results in increased expression of RPS-28 mRNA (PMID 23534459)
- [sodium arsenite results in increased abundance of arsenite] which results in increased expression of RPS-29 mRNA (PMID 23534459)
- SDC-2 mRNA results in decreased susceptibility to sodium arsenite (PMID 25204677)
- [SKN-1 protein co-treated with sodium arsenite] results in increased expression of SDZ-8 mRNA (PMID 19575768)
- SYF-2 mRNA inhibits the reaction [sodium arsenite results in increased expression of SDZ-8 mRNA] (PMID 25204677)
- UFD-2 mRNA promotes the reaction [sodium arsenite results in increased expression of SDZ-8 mRNA] (PMID 25204677)
- [sodium arsenite results in increased abundance of arsenite] which results in increased expression of SERP-1.2 mRNA (PMID 23534459)
- [sodium arsenite results in increased abundance of Arsenic] which results in increased expression of SET-17 mRNA (PMID 32142838)
- [sodium arsenite results in increased abundance of Arsenic] which results in increased expression of SET-30 mRNA (PMID 32142838)
- SKN-1 protein affects the susceptibility to sodium arsenite (PMID 17964427, 23555279)
- SKN-1 protein affects the susceptibility to [sodium arsenite results in increased abundance of arsenite] (PMID 23534459)
- [SKN-1 protein co-treated with sodium arsenite] results in increased expression of SODH-2 mRNA (PMID 19575768)
- [SKN-1 protein co-treated with sodium arsenite] results in increased expression of TAG-234 mRNA (PMID 19575768)
- [SKN-1 protein co-treated with sodium arsenite] results in increased expression of UGT-48 mRNA (PMID 19575768)
- [SKN-1 protein co-treated with sodium arsenite] results in increased expression of UGT-58 mRNA (PMID 19575768)
- [SKN-1 protein co-treated with sodium arsenite] results in increased expression of VEM-1 mRNA (PMID 19575768)
- [SKN-1 protein co-treated with sodium arsenite] results in increased expression of VHA-16 mRNA (PMID 19575768)
- SKN-1 protein results in decreased susceptibility to sodium arsenite (PMID 25808059)
- [sodium arsenite results in increased abundance of arsenite] which results in decreased expression of SLO-1 mRNA (PMID 23534459)
- [sodium arsenite results in increased abundance of arsenite] which results in increased expression of SNR-6 mRNA (PMID 23534459)
- [sodium arsenite results in increased abundance of arsenite] which results in increased expression of SNR-7 mRNA (PMID 23534459)
- [sodium arsenite results in increased abundance of arsenite] which results in increased expression of SPEX-3 mRNA (PMID 23534459)
- [sodium arsenite results in increased abundance of arsenite] which results in increased expression of SPP-17 mRNA (PMID 23534459)
- [sodium arsenite results in increased abundance of Arsenic] which results in decreased expression of SPR-5 mRNA (PMID 32142838)
- [sodium arsenite results in increased abundance of arsenite] which results in decreased expression of SQT-1 mRNA (PMID 23534459)
- [sodium arsenite results in increased abundance of arsenite] which results in decreased expression of SUPS-1 mRNA (PMID 23534459)
- [sodium arsenite results in increased abundance of arsenite] which results in decreased expression of SURO-1 mRNA (PMID 23534459)
- SYF-2 mRNA results in decreased susceptibility to sodium arsenite (PMID 25204677)
- [sodium arsenite results in increased abundance of arsenite] which results in decreased expression of T06A1.1 mRNA (PMID 23534459)
- [sodium arsenite results in increased abundance of arsenite] which results in decreased expression of T06A4.3 mRNA (PMID 23534459)
- [sodium arsenite results in increased abundance of arsenite] which results in decreased expression of T06D8.10 mRNA (PMID 23534459)
- [sodium arsenite results in increased abundance of arsenite] which results in increased expression of T07A9.15 mRNA (PMID 23534459)
- [sodium arsenite results in increased abundance of arsenite] which results in increased expression of T12B5.15 mRNA (PMID 23534459)
- [sodium arsenite results in increased abundance of arsenite] which results in decreased expression of T14A8.2 mRNA (PMID 23534459)
- T19B10.2 mRNA results in decreased susceptibility to sodium arsenite (PMID 25204677)
- [sodium arsenite results in increased abundance of arsenite] which results in decreased expression of T19C3.2 mRNA (PMID 23534459)
- [sodium arsenite results in increased abundance of arsenite] which results in decreased expression of T21B6.3 mRNA (PMID 23534459)
- [sodium arsenite results in increased abundance of arsenite] which results in decreased expression of T21C9.9 mRNA (PMID 23534459)
- [sodium arsenite results in increased abundance of arsenite] which results in increased expression of T23G11.11 mRNA (PMID 23534459)
- [sodium arsenite results in increased abundance of arsenite] which results in decreased expression of T25E4.1 mRNA (PMID 23534459)
- [sodium arsenite results in increased abundance of arsenite] which results in increased expression of T27A1.1 mRNA (PMID 23534459)
- [sodium arsenite results in increased abundance of arsenite] which results in decreased expression of TAG-68 mRNA (PMID 23534459)
- THOC-2 mRNA affects the susceptibility to sodium arsenite (PMID 25204677)
- [sodium arsenite results in increased abundance of arsenite] which results in increased expression of TIN-9.1 mRNA (PMID 23534459)
- TIR-1 mRNA results in decreased susceptibility to sodium arsenite (PMID 25204677)
- [sodium arsenite results in increased abundance of arsenite] which results in increased expression of TOMM-7 mRNA (PMID 23534459)
- [sodium arsenite results in increased abundance of arsenite] which results in decreased expression of TWNK-1 mRNA (PMID 23534459)
- [sodium arsenite results in increased abundance of arsenite] which results in increased expression of TXT-14 mRNA (PMID 23534459)
- [sodium arsenite results in increased abundance of arsenite] which results in increased expression of UBL-5 mRNA (PMID 23534459)
- [sodium arsenite results in increased abundance of arsenite] which results in increased expression of UCR-11 mRNA (PMID 23534459)
- [sodium arsenite results in increased abundance of arsenite] which results in decreased expression of UGT-55 mRNA (PMID 23534459)
- [sodium arsenite results in increased abundance of arsenite] which results in decreased expression of UNC-1 mRNA (PMID 23534459)
- [sodium arsenite results in increased abundance of arsenite] which results in decreased expression of UNC-25 mRNA (PMID 23534459)
- [sodium arsenite results in increased abundance of arsenite] which results in decreased expression of UNC-41 mRNA (PMID 23534459)
- [sodium arsenite results in increased abundance of arsenite] which results in decreased expression of UNC-9 mRNA (PMID 23534459)
- [sodium arsenite results in increased abundance of arsenite] which results in decreased expression of UNC-93 mRNA (PMID 23534459)
- [sodium arsenite results in increased abundance of arsenite] which results in decreased expression of W08E12.6 mRNA (PMID 23534459)
- [sodium arsenite results in increased abundance of arsenite] which results in decreased expression of WRT-1 mRNA (PMID 23534459)
- [sodium arsenite results in increased abundance of arsenite] which results in decreased expression of Y106G6G.2 mRNA (PMID 23534459)
- [sodium arsenite results in increased abundance of arsenite] which results in increased expression of Y119D3B.21 mRNA (PMID 23534459)
- [sodium arsenite results in increased abundance of arsenite] which results in increased expression of Y37H9A.5 mRNA (PMID 23534459)
- [sodium arsenite results in increased abundance of arsenite] which results in increased expression of Y38E10A.24 mRNA (PMID 23534459)
- [sodium arsenite results in increased abundance of arsenite] which results in increased expression of Y39A3CL.3 mRNA (PMID 23534459)
- [sodium arsenite results in increased abundance of arsenite] which results in decreased expression of Y45F10D.2 mRNA (PMID 23534459)
- [sodium arsenite results in increased abundance of arsenite] which results in decreased expression of Y47D7A.13 mRNA (PMID 23534459)
- [sodium arsenite results in increased abundance of arsenite] which results in decreased expression of Y47G6A.15 mRNA (PMID 23534459)
- [sodium arsenite results in increased abundance of arsenite] which results in decreased expression of Y53F4B.27 mRNA (PMID 23534459)
- [sodium arsenite results in increased abundance of arsenite] which results in increased expression of Y59E9AR.1 mRNA (PMID 23534459)
- [sodium arsenite results in increased abundance of arsenite] which results in increased expression of Y59E9AR.7 mRNA (PMID 23534459)
- [sodium arsenite results in increased abundance of arsenite] which results in increased expression of Y71H2B.4 mRNA (PMID 23534459)
- [sodium arsenite results in increased abundance of arsenite] which results in decreased expression of Y97E10AR.1 mRNA (PMID 23534459)
- [sodium arsenite results in increased abundance of arsenite] which results in decreased expression of Y97E10C.1 mRNA (PMID 23534459)
- [sodium arsenite results in increased abundance of arsenite] which results in decreased expression of ZC123.1 mRNA (PMID 23534459)
- [sodium arsenite results in increased abundance of arsenite] which results in decreased expression of ZC434.3 mRNA (PMID 23534459)
- [sodium arsenite results in increased abundance of arsenite] which results in decreased expression of ZC581.9 mRNA (PMID 23534459)
- [sodium arsenite results in increased abundance of arsenite] which results in increased expression of ZIG-7 mRNA (PMID 23534459)
- [sodium arsenite results in increased abundance of arsenite] which results in decreased expression of ZK154.1 mRNA (PMID 23534459)
- [sodium arsenite results in increased abundance of arsenite] which results in decreased expression of ZK180.5 mRNA (PMID 23534459)
- [sodium arsenite results in increased abundance of arsenite] which results in decreased expression of ZK180.6 mRNA (PMID 23534459)
- [sodium arsenite results in increased abundance of arsenite] which results in increased expression of ZK512.4 mRNA (PMID 23534459)
- [sodium arsenite results in increased abundance of arsenite] which results in decreased expression of ZK675.4 mRNA (PMID 23534459)
- [sodium arsenite results in increased abundance of arsenite] which results in decreased expression of ZK829.3 mRNA (PMID 23534459)
- [sodium arsenite results in increased abundance of arsenite] which results in decreased expression of ZK84.1 mRNA (PMID 23534459)

Effects on cell and tissue processes:
- sodium arsenite affects aerobic respiration, in Mitochondria (PMID 27208080)
- AGE-1 protein affects the reaction [sodium arsenite results in increased apoptotic process], in Germ Cells (PMID 25048913)
- AKT-1 protein affects the reaction [sodium arsenite results in increased apoptotic process], in Germ Cells (PMID 25048913)
- AKT-2 protein affects the reaction [sodium arsenite results in increased apoptotic process], in Germ Cells (PMID 25048913)
- DAF-16 protein affects the reaction [AKT-1 protein affects the reaction [sodium arsenite results in increased apoptotic process]], in Germ Cells (PMID 25048913)
- DAF-16 protein affects the reaction [AKT-2 protein affects the reaction [sodium arsenite results in increased apoptotic process]], in Germ Cells (PMID 25048913)
- DAF-16 protein affects the reaction [DAF-2 protein affects the reaction [sodium arsenite results in increased apoptotic process]], in Germ Cells (PMID 25048913)
- DAF-16 protein affects the reaction [PDK-1 protein affects the reaction [sodium arsenite results in increased apoptotic process]], in Germ Cells (PMID 25048913)
- DAF-16 protein affects the reaction [SGK-1 protein affects the reaction [sodium arsenite results in increased apoptotic process]], in Germ Cells (PMID 25048913)
- DAF-16 protein affects the reaction [sodium arsenite results in increased apoptotic process], in Germ Cells (PMID 25048913)
- DAF-2 protein affects the reaction [DAF-16 protein affects the reaction [sodium arsenite results in increased apoptotic process]], in Germ Cells (PMID 25048913)
- DAF-2 protein affects the reaction [sodium arsenite results in increased apoptotic process], in Germ Cells (PMID 25048913)
- PDK-1 protein affects the reaction [sodium arsenite results in increased apoptotic process], in Germ Cells (PMID 25048913)
- SGK-1 protein affects the reaction [sodium arsenite results in increased apoptotic process], in Germ Cells (PMID 25048913)
- sodium arsenite results in increased apoptotic process, in Germ Cells (PMID 25048913)
- sodium arsenite affects ATP metabolic process, in Mitochondria (PMID 27208080)
- sodium arsenite results in increased autophagy (PMID 27208080)
- sodium arsenite results in increased canonical glycolysis, in Mitochondria (PMID 27208080)
- [sodium arsenite results in increased abundance of arsenite] which affects cellular response to heat (PMID 23534459)
- Acetylcysteine affects the reaction [[sodium arsenite results in increased abundance of arsenite] which affects determination of adult lifespan] (PMID 23534459)
- Butylated Hydroxyanisole affects the reaction [[sodium arsenite results in increased abundance of arsenite] which affects determination of adult lifespan] (PMID 23534459)
- CSN-2 mRNA promotes the reaction [sodium arsenite results in increased determination of adult lifespan], in Body Regions (PMID 25204677)
- CSN-4 mRNA promotes the reaction [sodium arsenite results in increased determination of adult lifespan], in Body Regions (PMID 25204677)
- CSN-5 mRNA promotes the reaction [sodium arsenite results in increased determination of adult lifespan], in Body Regions (PMID 25204677)
- [DAF-1 protein affects the susceptibility to [sodium arsenite results in increased abundance of arsenite]] which affects determination of adult lifespan (PMID 23534459)
- MTL-2 protein affects the reaction [[sodium arsenite results in increased abundance of arsenite] which affects determination of adult lifespan] (PMID 23534459)
- [SKN-1 protein affects the susceptibility to [sodium arsenite results in increased abundance of arsenite]] which affects determination of adult lifespan (PMID 23534459)
- [sodium arsenite results in increased abundance of arsenite] which affects determination of adult lifespan (PMID 23534459)
- TIN-9.1 protein affects the reaction [[sodium arsenite results in increased abundance of arsenite] which affects determination of adult lifespan] (PMID 23534459)
- [sodium arsenite results in increased abundance of arsenite] which affects glutathione metabolic process, in Body Regions (PMID 23534459)
- [[sodium arsenite results in increased abundance of arsenite] which affects glutathione metabolic process] which results in increased abundance of Glutathione, in Body Regions (PMID 23534459)
- [sodium arsenite results in increased abundance of arsenite] which affects hydrogen peroxide metabolic process, in Extracellular Space (PMID 23534459)
- [[sodium arsenite results in increased abundance of arsenite] which affects hydrogen peroxide metabolic process] which results in increased export of Hydrogen Peroxide, in Extracellular Space (PMID 23534459)
- [sodium arsenite results in increased abundance of arsenite] which affects locomotion involved in locomotory behavior (PMID 23534459)
- [sodium arsenite results in increased abundance of Arsenic] which affects metabolic process, in Body Regions (PMID 32142838)
- [CAND-1 mRNA affects the susceptibility to sodium arsenite] which results in increased negative regulation of multicellular organismal process, in Body Regions (PMID 25204677)
- CSN-2 mRNA promotes the reaction [sodium arsenite results in increased negative regulation of multicellular organismal process], in Body Regions (PMID 25204677)
- CSN-4 mRNA promotes the reaction [sodium arsenite results in increased negative regulation of multicellular organismal process], in Body Regions (PMID 25204677)
- CSN-5 mRNA promotes the reaction [sodium arsenite results in increased negative regulation of multicellular organismal process], in Body Regions (PMID 25204677)
- TIR-1 mRNA promotes the reaction [sodium arsenite results in increased negative regulation of multicellular organismal process], in Body Regions (PMID 25204677)
- [SYF-2 mRNA results in decreased susceptibility to sodium arsenite] which results in increased positive regulation of multicellular organismal process, in Body Regions (PMID 25204677)
- [THOC-2 mRNA affects the susceptibility to sodium arsenite] which results in increased positive regulation of multicellular organismal process, in Body Regions (PMID 25204677)
- sodium arsenite results in increased positive regulation of protein import into nucleus, in Body Regions (PMID 28915354)
- [sodium arsenite results in increased positive regulation of protein import into nucleus] which affects the localization of SKN-1 protein, in Body Regions (PMID 28915354)
- CSN-2 mRNA inhibits the reaction [sodium arsenite results in increased positive regulation of protein localization to nucleus], in Intestines (PMID 25204677)
- CSN-2 mRNA inhibits the reaction [[sodium arsenite results in increased positive regulation of protein localization to nucleus] which affects the localization of SKN-1 protein], in Intestines (PMID 25204677)
- HPO-26 mRNA promotes the reaction [sodium arsenite results in increased positive regulation of protein localization to nucleus], in Intestines (PMID 25204677)
- HPO-26 mRNA promotes the reaction [[sodium arsenite results in increased positive regulation of protein localization to nucleus] which affects the localization of SKN-1 protein], in Intestines (PMID 25204677)
- SYF-2 mRNA inhibits the reaction [sodium arsenite results in increased positive regulation of protein localization to nucleus], in Intestines (PMID 25204677)
- SYF-2 mRNA inhibits the reaction [[sodium arsenite results in increased positive regulation of protein localization to nucleus] which affects the localization of SKN-1 protein], in Intestines (PMID 25204677)
- THOC-2 mRNA promotes the reaction [sodium arsenite results in increased positive regulation of protein localization to nucleus], in Intestines (PMID 25204677)
- THOC-2 mRNA promotes the reaction [[sodium arsenite results in increased positive regulation of protein localization to nucleus] which affects the localization of SKN-1 protein], in Intestines (PMID 25204677)
- sodium arsenite results in increased positive regulation of protein sumoylation, in Tissues (PMID 29348603)
- sodium arsenite affects pyruvate metabolic process, in Mitochondria (PMID 27208080)
- DAF-2 protein affects the reaction [sodium arsenite results in increased reactive oxygen species biosynthetic process] (PMID 25048913)
- sodium arsenite results in increased reactive oxygen species biosynthetic process (PMID 25048913)
- Butylated Hydroxyanisole inhibits the reaction [[[sodium arsenite results in increased abundance of arsenite] which affects reactive oxygen species metabolic process] which results in increased abundance of Reactive Oxygen Species], in Mitochondria (PMID 23534459)
- [sodium arsenite results in increased abundance of arsenite] which affects reactive oxygen species metabolic process, in Mitochondria (PMID 23534459)
- [[sodium arsenite results in increased abundance of arsenite] which affects reactive oxygen species metabolic process] which results in increased abundance of Reactive Oxygen Species, in Mitochondria (PMID 23534459)
- [sodium arsenite results in increased abundance of arsenite] which affects response to paraquat (PMID 23534459)
